1-methylfluorene
Rattus norvegicus, Comparative Toxicogenomics Database, MeSH C053036

1-methylfluorene binds to protein:
- Ahr (PMID 3024361)

Effects on cell and tissue processes:
- 1-methylfluorene results in decreased gap junction channel activity, in Liver, Epithelial Cells, Cell Line (PMID 26023933)
- Resveratrol inhibits the reaction [1-methylfluorene results in decreased gap junction channel activity], in Liver, Epithelial Cells, Cell Line (PMID 26023933)
- tricyclodecane-9-yl-xanthogenate inhibits the reaction [1-methylfluorene results in decreased gap junction channel activity], in Liver, Epithelial Cells, Cell Line (PMID 26023933)
